Pantothenate and CoA biosynthesis in Acetobacter fabarum
Subsystem of Ankrah2021 - Genome scale metabolic model of Drosophila gut microbe Acetobacter fabarum (BioModels MODEL2002040002), a genome-scale metabolic model of Acetobacter fabarum. It holds 1 reaction and 1 gene.

- apoprotein + CoA => acyl carrier protein + H+ + Adenosine 3,5-bisphosphate in the cytoplasm. Acyl-carrier protein synthase (EC 2.7.8.7), encoded by HK20_09735.